Reaction: UDP-alpha-D-glucose (MNXM1364019) [side 1] + H(+) (MNXM1) [side 2] + ADP (MNXM40333) [side 2] + phosphate (MNXM9) [side 2] = UDP-alpha-D-glucose (MNXM1364019) [side 2] + ATP (MNXM3) [side 2] + H2O (WATER) [side 2]
Mass and charge balanced. Transport between compartments.
Compounds:
- UDP-alpha-D-glucose (MNXM1364019; chebi:58885), C15H22N2O17P2, charge -2, SMILES O=C1C=CN([C@@H]2O[C@H](COP(=O)([O-])OP(=O)([O-])O[C@H]3O[C@H](CO)[C@@H](O)[C@H](O)[C@H]3O)[C@@H](O)[C@H]2O)C(=O)N1
- H(+) (MNXM1; mnx:PROTON), H, charge 1, SMILES [H+]
- ADP (MNXM40333; chebi:456216), C10H12N5O10P2, charge -3, SMILES NC1=NC=NC2=C1N=CN2[C@@H]1O[C@H](COP(=O)([O-])OP(=O)([O-])[O-])[C@@H](O)[C@H]1O
- phosphate (MNXM9; chebi:43474), HO4P, charge -2, SMILES [H]OP(=O)([O-])[O-]
- ATP (MNXM3; chebi:30616), C10H12N5O13P3, charge -4, SMILES NC1=NC=NC2=C1N=CN2[C@@H]1O[C@H](COP(=O)([O-])OP(=O)([O-])OP(=O)([O-])[O-])[C@@H](O)[C@H]1O
- H2O (WATER; mnx:WATER), H2O, charge 0, SMILES [H]O[H]

The same reaction in each source database:
- BiGG: ADP C10H12N5O10P2 [cytosol] + H+ [cytosol] + Phosphate [cytosol] + UDPglucose [nucleus] = ATP C10H12N5O13P3 [cytosol] + H2O H2O [cytosol] + UDPglucose [cytosol]
- ModelSEED: H2O [inside] + ATP [inside] + UDP-glucose [inside] = ADP [inside] + Phosphate [inside] + UDP-glucose [outside] + H+ [inside]

Names: UDP-glucose ABC transporter, nuclear; R_UDPGtni; UDP-glucose ABC transporter

Source identifiers: BiGG UDPGtni, ModelSEED rxn34546
MetaNetX MNXR143432
